5-furan-2yl-isoxazole-3-carboxylic acid (3-imidazol-1yl-propyl)-amide
Homo sapiens, Comparative Toxicogenomics Database, MeSH C571720

Interactions in context:
- 5-furan-2yl-isoxazole-3-carboxylic acid (3-imidazol-1yl-propyl)-amide inhibits the reaction [AGRN protein affects the expression of BAX protein] (PMID 36620879)
- 5-furan-2yl-isoxazole-3-carboxylic acid (3-imidazol-1yl-propyl)-amide inhibits the reaction [AGRN protein affects the expression of BCL2 protein] (PMID 36620879)
- 5-furan-2yl-isoxazole-3-carboxylic acid (3-imidazol-1yl-propyl)-amide inhibits the reaction [AGRN protein affects the expression of CTNNB1 protein] (PMID 36620879)
- 5-furan-2yl-isoxazole-3-carboxylic acid (3-imidazol-1yl-propyl)-amide inhibits the reaction [AGRN protein affects the expression of MYC protein] (PMID 36620879)
- 5-furan-2yl-isoxazole-3-carboxylic acid (3-imidazol-1yl-propyl)-amide affects the reaction [STMN1 protein affects the expression of CTNNB1 protein] (PMID 38317500)
- 5-furan-2yl-isoxazole-3-carboxylic acid (3-imidazol-1yl-propyl)-amide inhibits the reaction [Decitabine affects the localization of CTNNB1 protein] (PMID 30125549)
- 5-furan-2yl-isoxazole-3-carboxylic acid (3-imidazol-1yl-propyl)-amide affects the reaction [STMN1 protein affects the expression of MMP9 protein] (PMID 38317500)
- 5-furan-2yl-isoxazole-3-carboxylic acid (3-imidazol-1yl-propyl)-amide affects the reaction [STMN1 protein affects the expression of PCNA protein] (PMID 38317500)
- 5-furan-2yl-isoxazole-3-carboxylic acid (3-imidazol-1yl-propyl)-amide affects the reaction [STMN1 protein affects the expression of WNT3A protein] (PMID 38317500)

Effects on cell and tissue processes:
- 5-furan-2yl-isoxazole-3-carboxylic acid (3-imidazol-1yl-propyl)-amide affects the reaction [STMN1 protein affects apoptotic process], in Nasopharynx, Cell Line, Tumor (PMID 38317500)
- 5-furan-2yl-isoxazole-3-carboxylic acid (3-imidazol-1yl-propyl)-amide inhibits the reaction [AGRN protein affects apoptotic process], in HCT116 Cells (PMID 36620879)
- 5-furan-2yl-isoxazole-3-carboxylic acid (3-imidazol-1yl-propyl)-amide inhibits the reaction [AGRN protein affects apoptotic process], in Colon, Cell Line, Tumor (PMID 36620879)
- 5-furan-2yl-isoxazole-3-carboxylic acid (3-imidazol-1yl-propyl)-amide inhibits the reaction [[AGRN protein affects apoptotic process] which affects the expression of BAX protein], in HCT116 Cells (PMID 36620879)
- 5-furan-2yl-isoxazole-3-carboxylic acid (3-imidazol-1yl-propyl)-amide inhibits the reaction [[AGRN protein affects apoptotic process] which affects the expression of BAX protein], in Colon, Cell Line, Tumor (PMID 36620879)
- 5-furan-2yl-isoxazole-3-carboxylic acid (3-imidazol-1yl-propyl)-amide inhibits the reaction [[AGRN protein affects apoptotic process] which affects the expression of BCL2 protein], in HCT116 Cells (PMID 36620879)
- 5-furan-2yl-isoxazole-3-carboxylic acid (3-imidazol-1yl-propyl)-amide inhibits the reaction [[AGRN protein affects apoptotic process] which affects the expression of BCL2 protein], in Colon, Cell Line, Tumor (PMID 36620879)
- 5-furan-2yl-isoxazole-3-carboxylic acid (3-imidazol-1yl-propyl)-amide affects the reaction [STMN1 protein affects cell chemotaxis], in Nasopharynx, Cell Line, Tumor (PMID 38317500)
- 5-furan-2yl-isoxazole-3-carboxylic acid (3-imidazol-1yl-propyl)-amide inhibits the reaction [AGRN protein affects cell chemotaxis], in HCT116 Cells (PMID 36620879)
- 5-furan-2yl-isoxazole-3-carboxylic acid (3-imidazol-1yl-propyl)-amide inhibits the reaction [AGRN protein affects cell chemotaxis], in Colon, Cell Line, Tumor (PMID 36620879)
- 5-furan-2yl-isoxazole-3-carboxylic acid (3-imidazol-1yl-propyl)-amide inhibits the reaction [AGRN protein affects cell migration], in HCT116 Cells (PMID 36620879)
- 5-furan-2yl-isoxazole-3-carboxylic acid (3-imidazol-1yl-propyl)-amide inhibits the reaction [AGRN protein affects cell migration], in Colon, Cell Line, Tumor (PMID 36620879)
- 5-furan-2yl-isoxazole-3-carboxylic acid (3-imidazol-1yl-propyl)-amide inhibits the reaction [Decitabine results in decreased cell migration], in Bone and Bones, Cell Line, Tumor (PMID 30125549)
- 5-furan-2yl-isoxazole-3-carboxylic acid (3-imidazol-1yl-propyl)-amide affects the reaction [STMN1 protein affects cell population proliferation], in Nasopharynx, Cell Line, Tumor (PMID 38317500)
- 5-furan-2yl-isoxazole-3-carboxylic acid (3-imidazol-1yl-propyl)-amide inhibits the reaction [AGRN protein affects cell population proliferation], in HCT116 Cells (PMID 36620879)
- 5-furan-2yl-isoxazole-3-carboxylic acid (3-imidazol-1yl-propyl)-amide inhibits the reaction [AGRN protein affects cell population proliferation], in Colon, Cell Line, Tumor (PMID 36620879)
- 5-furan-2yl-isoxazole-3-carboxylic acid (3-imidazol-1yl-propyl)-amide affects the reaction [STMN1 protein affects cellular metabolic process], in Nasopharynx, Cell Line, Tumor (PMID 38317500)
- 5-furan-2yl-isoxazole-3-carboxylic acid (3-imidazol-1yl-propyl)-amide inhibits the reaction [AGRN protein affects cellular metabolic process], in Colon, Cell Line, Tumor (PMID 36620879)
- 5-furan-2yl-isoxazole-3-carboxylic acid (3-imidazol-1yl-propyl)-amide affects the reaction [STMN1 protein affects homotypic cell-cell adhesion], in Nasopharynx, Cell Line, Tumor (PMID 38317500)
